# hsa-miR-182-3p

Organism: Homo sapiens
Source: DIANA-TarBase

Experimentally supported targets (39):
- AARS1 (alanyl-tRNA synthetase 1)
- ACTN4 (actinin alpha 4)
- APLP2 (amyloid beta precursor like protein 2)
- COPG1 (coat protein complex I subunit gamma 1)
- CRIM1 (cysteine rich transmembrane BMP regulator 1)
- DHCR24 (24-dehydrocholesterol reductase)
- DST (dystonin)
- EIF4G1 (eukaryotic translation initiation factor 4 gamma 1)
- EVA1A (eva-1 homolog A, regulator of programmed cell death)
- FRMD6 (FERM domain containing 6)
- GOLGA3 (golgin A3)
- GPCPD1 (glycerophosphocholine phosphodiesterase 1)
- GREM1 (gremlin 1, DAN family BMP antagonist)
- HK1 (hexokinase 1)
- HUWE1 (HECT, UBA and WWE domain containing E3 ubiquitin protein ligase 1)
- INHBA (inhibin subunit beta A)
- LARS1 (leucyl-tRNA synthetase 1)
- MCL1 (MCL1 apoptosis regulator, BCL2 family member)
- MCM2 (minichromosome maintenance complex component 2)
- METTL15 (methyltransferase 15, mitochondrial 12S rRNA N4-cytidine)
- MMP14 (matrix metallopeptidase 14)
- MYH9 (myosin heavy chain 9)
- NAP1L1 (nucleosome assembly protein 1 like 1)
- PDCD6IP (programmed cell death 6 interacting protein)
- PDGFC (platelet derived growth factor C)
- PDGFRA (platelet derived growth factor receptor alpha)
- PRIM2 (DNA primase subunit 2)
- PRPF8 (pre-mRNA processing factor 8)
- RNF115 (ring finger protein 115)
- RUNX1 (RUNX family transcription factor 1)
- SACS (sacsin molecular chaperone)
- SF3B2 (splicing factor 3b subunit 2)
- SLC35B4 (solute carrier family 35 member B4)
- SLC7A14 (solute carrier family 7 member 14)
- SMIM3 (small integral membrane protein 3)
- TCF7L2 (transcription factor 7 like 2)
- URGCP (upregulator of cell proliferation)
- ZBED4 (zinc finger BED-type containing 4)
- ZNF521 (zinc finger protein 521)
